Kinetic measurements of one enzymatic reaction
Arabidopsis thaliana: hydroxycinnamate 4-beta-glucosyltransferase (EC 2.4.1.126).
  - forward direction; rate law Michaelis-Menten; recombinant; pH 7, 20 °C; Km(Sinapate) 0.0009 M, concentration(unknown compound) 0.001 mg/ml, Vmax 2.033e-05 katal g^-1, concentration(UDPglucose) 0.01 M, concentration(Sinapate) 0 to 0.001 M
  - forward direction; rate law Michaelis-Menten; recombinant; pH 7, 20 °C; Km(Sinapate) 0.00018 M, Vmax 2.137e-05 katal g^-1, concentration(UDPglucose) 0.01 M, concentration(unknown compound) 0.001 mg/ml, concentration(Sinapate) 0 to 0.001 M
Also curated for: Arabidopsis thaliana EC 2.4.1.126 hydroxycinnamate 4-beta-glucosyltransferase (PMID 11042211).

Reaction: UDPglucose + Sinapate <-> UDP + Sinapoyl-4-O-glucoside (SABIO-RK)
MetaNetX Reaction: MNXR172328